PMID:25901318mouseLN
GO-CAM causal activity model. Organism: Mus musculus.

Activities:
1. RNA polymerase II-specific DNA-binding transcription factor binding, enabled by Rad23b [physical interaction: PMID 25901318]
   input: Sox2 [PMID 25901318]

2. protein binding, enabled by Rad23b [physical interaction: PMID 25901318]
   input: Xpc [PMID 25901318]

3. RNA polymerase II-specific DNA-binding transcription factor binding, enabled by Sox2 [physical interaction: PMID 25901318]
   input: Pou5f1 [PMID 25901318]

4. protein binding, enabled by Sox2 [physical interaction: PMID 25901318]
   input: Xpc [PMID 25901318]

5. RNA polymerase II-specific DNA-binding transcription factor binding, enabled by Xpc [physical interaction: PMID 25901318]
   input: Sox2 [PMID 25901318]

6. RNA polymerase II cis-regulatory region sequence-specific DNA binding, enabled by Rad23b [direct assay: PMID 25901318]

7. transcription cis-regulatory region binding, enabled by Rad23b [direct assay: PMID 25901318]

8. transcription cis-regulatory region binding, enabled by Pou5f1 [direct assay: PMID 25901318]

9. transcription cis-regulatory region binding, enabled by Sox2 [direct assay: PMID 25901318]

10. RNA polymerase II-specific DNA-binding transcription factor binding, enabled by Xpc [direct assay: PMID 25901318]

Gene products: Pou5f1, Rad23b, Sox2, Xpc